Organism: Alternaria alternata SRC1lrK2f
Core enzymes: NRPS

Genes, in cluster order
- TES (CC77DRAFT_1065195; XP_018381585.1): nonribosomal peptide synthetase TES
- TES1 (CC77DRAFT_997367; XP_018381586.1): cytochrome P450 monooxygenase TES1

References: PMID 27490569, doi:10.3390/toxins8080234

The cluster makes testoxin (FunBGCs FBGC00370).